Protein: Gne (glucosamine (UDP-N-acetyl)-2-epimerase/N-acetylmannosamine kinase)
Species: Rattus norvegicus
Database: PhosphoSitePlus regulatory sites
Protein type: Carbohydrate Metabolism - amino sugar and nucleotide sugar; Cell adhesion; Cytoskeletal; EC 2.7.1.60; EC 3.2.1.183; Isomerase; Kinase, other; Motility/polarity/chemotaxis
UniProt: O35826

Modified sites with a known effect (1):
- M712 phosphorylation: ALLGAASmVLDYTTR | domain ROK | function: intracellular localization | note: M71YT mutation in insoluble fraction vs cytosolic  for WT GNE | PMID 21873062
